RANGAP1: innate immunity interactions
Curated in InnateDB. Organism: Homo sapiens.

RNF2 (RING1B) physically associates with RANGAP1 (physical association). anti bait coimmunoprecipitation, epithelial cell, prostate gland, PMID 24457600